# SHOC1
Organism: Homo sapiens
Identifier: Q5VXU9
Protein name: Protein shortage in chiasmata 1 ortholog

Regulation collected from pathway and interaction resources:
1. AR (Androgen receptor) regulates transcription of SHOC1 [HTRIdb; PMID 20610535]

Intercellular roles and location: intracellular